MNXR169172: reaction in the MetaNetX namespace

Reaction: CMP (MNXM1103302) + a ganglioside GT1b (MNXM152097) + H(+) (MNXM1) = CMP-N-acetyl-beta-neuraminate (MNXM1103953) + a ganglioside GD1b (MNXM152664)
Mass and charge balanced.
Compounds:
- CMP (MNXM1103302; chebi:60377), C9H12N3O8P, charge -2, SMILES NC1=NC(=O)N([C@@H]2O[C@H](COP(=O)([O-])[O-])[C@@H](O)[C@H]2O)C=C1
- a ganglioside GT1b (MNXM152097; chebi:82940), C63H98N5O47*2, charge -3, SMILES [*]C(=O)N[C@@H](CO[C@@H]1O[C@H](CO)[C@@H](O[C@@H]2O[C@H](CO)[C@H](O[C@@H]3O[C@H](CO)[C@H](O)[C@H](O[C@@H]4O[C@H](CO)[C@H](O)[C@H](O[C@]5(C(=O)[O-])C[C@H](O)[C@@H](NC(C)=O)[C@H]([C@H](O)[C@H](O)CO)O5)[C@H]4O)[C@H]3NC(C)=O)[C@H](O[C@]3(C(=O)[O-])C[C@H](O)[C@@H](NC(C)=O)[C@H]([C@H](O)[C@@H](CO)O[C@]4(C(=O)[O-])C[C@H](O)[C@@H](NC(C)=O)[C@H]([C@H](O)[C@H](O)CO)O4)O3)[C@H]2O)[C@H](O)[C@H]1O)[C@@H]([*])O
- H(+) (MNXM1; mnx:PROTON), H, charge 1, SMILES [H+]
- CMP-N-acetyl-beta-neuraminate (MNXM1103953; chebi:57812), C20H29N4O16P, charge -2, SMILES CC(=O)N[C@H]1[C@H]([C@H](O)[C@H](O)CO)O[C@](OP(=O)([O-])OC[C@H]2O[C@@H](N3C=CC(N)=NC3=O)[C@H](O)[C@@H]2O)(C(=O)[O-])C[C@@H]1O
- a ganglioside GD1b (MNXM152664; chebi:82939), C52H82N4O39*2, charge -2, SMILES [*]C(=O)N[C@@H](CO[C@@H]1O[C@H](CO)[C@@H](O[C@@H]2O[C@H](CO)[C@H](O[C@@H]3O[C@H](CO)[C@H](O)[C@H](O[C@@H]4O[C@H](CO)[C@H](O)[C@H](O)[C@H]4O)[C@H]3NC(C)=O)[C@H](O[C@]3(C(=O)[O-])C[C@H](O)[C@@H](NC(C)=O)[C@H]([C@H](O)[C@@H](CO)O[C@]4(C(=O)[O-])C[C@H](O)[C@@H](NC(C)=O)[C@H]([C@H](O)[C@H](O)CO)O4)O3)[C@H]2O)[C@H](O)[C@H]1O)[C@@H]([*])O

The same reaction in each source database:
- Rhea 48240: a ganglioside GD1b + CMP-N-acetyl-beta-neuraminate = a ganglioside GT1b + CMP + H(+)
